MNXR178111: ATOC-RXN.c

Reaction: ATOC-MONOMER (MNXM491671) + PHOSPHO-ATOS (MNXM680511) = ATOS-MONOMER (MNXM491672) + PHOSPHO-ATOC (MNXM680510)
Not balanced or not checked.
Compounds:
- ATOC-MONOMER (MNXM491671; seedM:cpd28692)
- PHOSPHO-ATOS (MNXM680511; seedM:cpd29488)
- ATOS-MONOMER (MNXM491672; seedM:cpd28693)
- PHOSPHO-ATOC (MNXM680510; seedM:cpd29487)

The same reaction in each source database:
- ModelSEED rxn27726 (ATOC-RXN.c): ATOC-MONOMER + PHOSPHO-ATOS = ATOS-MONOMER + PHOSPHO-ATOC
